Pwp1 (MGI:MGI:1914735)
Organism: Mus musculus
Type: Gene Ontology causal activity model

Annotated activities:
- Pwp1 has histone H4K20me3 reader activity [direct assay: PMID 25335925]
- Pwp1 acts causally upstream of or within negative regulation of DNA-templated transcription (primary input Stat3) [mutant phenotype: PMID 25335925]
- Pwp1 acts causally upstream of or within negative regulation of DNA-templated transcription [direct assay: PMID 25335925]
- Pwp1 acts causally upstream of or within positive regulation of stem cell differentiation [mutant phenotype: PMID 25335925]
Other statements:
- Pwp1 (located in nucleus) [direct assay: PMID 25335925]